a (3R,10S)-3-hydroxy-10-methyldodecanoyl-[acp] (cpd48462) in ModelSEED biochemistry

formula C27H50N3O10PR2S, charge 0; SMILES *[NH2+][C@@H](COP(=O)([O-])OCC(C)(C)[C@@H](O)C(=O)NCCC(=O)NCCSC(=O)C[C@H](O)CCCCCC[C@@H](C)CC)C(*)=O

MetaCyc 3-Hydroxy-10-Methyldodecanoyl-ACPs

Consumed in:
- NADP + a (3R,10S)-3-hydroxy-10-methyldodecanoyl-[acp] <=> NADPH + H+ + a (10S)-10-methyl-3-oxododecanoyl-[acp] (rxn57912)
- a (3R,10S)-3-hydroxy-10-methyldodecanoyl-[acp] <=> H2O + a (2E,10S)-10-methyldodec-2-enoyl-[acp] (rxn58187)